Organism: Bordetella bronchiseptica (strain ATCC BAA-588 / NCTC 13252 / RB50) (Alcaligenes bronchisepticus)

Sub-pathway: ADP-L-glycero-beta-D-manno-heptose from D-glycero-beta-D-manno-heptose 7-phosphate
Step 1 of 4: D-beta-D-heptose 7-phosphate kinase, gene rfaE (BB3463), UniProt Q7WGU8, EC 2.7.1.167
  D-glycero-beta-D-manno-heptose 7-phosphate + ATP = D-glycero-beta-D-manno-heptose 1,7-bisphosphate + ADP + H(+) [RHEA:27473] PMID:20050615
  Function: Catalyzes the phosphorylation of D-glycero-D-manno-heptose 7-phosphate at the C-1 position to selectively form D-glycero-beta-D-manno-heptose-1,7-bisphosphate.
  Evidence for the pathway: experimental (PMID:20050615)
Step 2 of 4: D-glycero-beta-D-manno-heptose-1,7-bisphosphate 7-phosphatase, gene BB4091, UniProt Q7WG29, EC 3.1.3.82
  D-glycero-beta-D-manno-heptose 1,7-bisphosphate + H2O = D-glycero-beta-D-manno-heptose 1-phosphate + phosphate [RHEA:28518] PMID:20050615
  Cofactors: Mg(2+), Zn(2+)
  Location: Cytoplasm
  Function: Converts the D-glycero-beta-D-manno-heptose 1,7-bisphosphate (beta-HBP) intermediate into D-glycero-beta-D-manno-heptose 1-phosphate by removing the phosphate group at the C-7 position.
  Evidence for the pathway: experimental (PMID:20050615)
Step 3 of 4: D-beta-D-heptose 1-phosphate adenylyltransferase, gene BB4463, UniProt Q7WF17, EC 2.7.7.70
  D-glycero-beta-D-manno-heptose 1-phosphate + ATP + H(+) = ADP-D-glycero-beta-D-manno-heptose + diphosphate [RHEA:27465] PMID:20050615
  Evidence for the pathway: experimental (PMID:20050615)
Step 4 of 4: ADP-L-glycero-D-manno-heptose-6-epimerase, gene hldD (BB3462), UniProt Q7WGU9, EC 5.1.3.20
  ADP-D-glycero-beta-D-manno-heptose = ADP-L-glycero-beta-D-manno-heptose [RHEA:17577]
  Cofactors: NADP(+)
  Function: Catalyzes the interconversion between ADP-D-glycero-beta-D-manno-heptose and ADP-L-glycero-beta-D-manno-heptose via an epimerization at carbon 6 of the heptose.
  Evidence for the pathway: by sequence model

Pathway: ADP-L-glycero-beta-D-manno-heptose biosynthesis (nucleotide-sugar biosynthesis) in Bordetella bronchiseptica (strain ATCC BAA-588 / NCTC 13252 / RB50) (Alcaligenes bronchisepticus).
